# spermosin
EC 3.4.21.99
Class: Hydrolases > Acting on peptide bonds (peptidases) > Serine endopeptidases

Reaction
- Hydrolyses arginyl bonds, preferably with Pro in the P2 position

Comment
- The enzyme from the ascidian (Prochordate) Halocynthia roretzi is localized in the sperm head, and released during sperm activation. A proline-rich region is involved in binding to the vitelline coat of the egg. Belongs in peptidase family S1 (trypsin family).

Orthologs
- spermosin (K20751)

History
- EC 3.4.21.99 created 2001

References
- Sawada H et al. Purification and characterization of two types of trypsin-like enzymes from sperm of the ascidian (Prochordata) Halocynthia roretzi. Evidence for the presence of spermosin, a novel acrosin-like enzyme. J Biol Chem 259:2900-4 (1984) PMID:6365918
- Sawada H et al. Evidence for the participation of two sperm proteases, spermosin and acrosin, in fertilization of the ascidian, Halocynthia roretzi: inhibitory effects of leupeptin analogs on enzyme activities and fertilization. Dev Biol 105:246-9 (1984) PMID:6381175
- Sawada H et al. Localization, expression, and the role in fertilization of spermosin, an ascidian sperm trypsin-like protease. Biochem Biophys Res Commun 222:499-504 (1996) PMID:8670234
- Sawada H and Someno T. Substrate specificity of ascidian sperm trypsin-like proteases, spermosin and acrosin. PMID:8914083
